Reaction: sn-glycerol 3-phosphate (MNXM66) + Acyl-[acyl-carrier protein] (MNXM729094) = a 1-acyl-sn-glycero-3-phosphate (MNXM728506) + Acyl-carrier protein (MNXM740694)
Not balanced or not checked.
Compounds:
- sn-glycerol 3-phosphate (MNXM66; chebi:57597), C3H7O6P, charge -2, SMILES O=P([O-])([O-])OC[C@H](O)CO
- Acyl-[acyl-carrier protein] (MNXM729094; keggC:C00173), C3H4OS*2, charge 0, SMILES [*]CCC(=O)S[*]
- a 1-acyl-sn-glycero-3-phosphate (MNXM728506; chebi:57970), C4H6O7P*, charge -2, SMILES [*]C(=O)OC[C@@H](O)COP(=O)([O-])[O-]
- Acyl-carrier protein (MNXM740694; keggC:C00229), H4S*, charge 0, SMILES [H]S[*]([H])([H])[H]

The same reaction in each source database:
- KEGG: Acyl-[acyl-carrier protein] + sn-Glycerol 3-phosphate <=> 1-Acyl-sn-glycerol 3-phosphate + Acyl-carrier protein

Names: acyl-ACP:sn-glycerol-3-phosphate 1-O-acyltransferase; glycerol-3-phosphate 1-O-acyltransferase
EC numbers: 2.3.1.15 (glycerol-3-phosphate 1-O-acyltransferase)
Source identifiers: KEGG R09380
MetaNetX MNXR150522
